Minimal haemodynamic system model including ventricular interaction and valve dynamics. (CellML model, repository aram148/annotations)

Publication: PMID 15036180

This CellML model will run in PCEnv and OpenCell to recreate the published results. Note that the model will not run in COR because it contains differential algebraic equations (DAEs). The CellML transaltion of the model is based on the original Matlab code obtained from the model authors. However, the CellML model will only simulate 14 heart beats, because if statements (piecewise equations) were used instead of a remainder operator to cycle the heart beat, but this number of beats can be increased if desired.
Abstract: Characterising circulatory dysfunction and choosing a suitable treatment is often difficult and time consuming, and can result in a deterioration in patient condition, or unsuitable therapy choices. A stable minimal model of the human cardiovascular system (CVS) is developed with the ultimate specific aim of assisting medical staff for rapid, on site modelling to assist in diagnosis and treatment. Models found in the literature simulate specific areas of the CVS with limited direct usefulness to medical staff. Others model the full CVS as a closed loop system, but they were found to be very complex, difficult to solve, or unstable. This paper develops a model that uses a minimal number of governing equations with the primary goal of accurately capturing trends in the CVS dynamics in a simple, easily solved, robust model. The model is shown to have long term stability and consistency with non-specific initial conditions as a result. An "open on pressure close on flow" valve law is created to capture the effects of inertia and the resulting dynamics of blood flow through the cardiac valves. An accurate, stable solution is performed using a method that varies the number of states in the model depending on the specific phase of the cardiac cycle, better matching the real physiological conditions. Examples of results include a 9% drop in cardiac output when increasing the thoracic pressure from -4 to 0 mmHg, and an increase in blood pressure from 120/80 to 165/130 mmHg when the systemic resistance is doubled. These results show that the model adequately provides appropriate magnitudes and trends that are in agreement with existing data for a variety of physiologically verified test cases simulating human CVS function.
The complete original paper reference is cited below:
Minimal haemodynamic system model including ventricular interaction and valve dynamics, Bram W Smith, J Geoffrey Chase, Roger I Nokes, Geoffrey M Shaw, Graeme Wake, 2004, Medical Engineering and Physics , 26, 131-139. PubMed ID: 15036180

Component right_ventricle
  values: V_rv = 90.7302 mL
  V_rvf = V_rv + V_spt
  P_rvf = e_t * P_es_rvf + (1 - e_t) * P_ed_rvf
  P_rv = P_rvf + P_peri
  d(V_rv)/dtime = {0 if Q_tc < 0 and Q_pv < 0; -Q_pv if Q_tc < 0; Q_tc if Q_pv < 0; otherwise Q_tc - Q_pv}
Component septum
  values: P_0_spt = 1.1101 kPa, V_0_spt = 2 mL, V_d_spt = 2 mL, one = 1, E_es_spt = 48.754 kPa per mL, lambda_spt = 0.435 per mL, ZZ = 0 kPa
  ZZ = e_t * E_es_spt * (V_spt - V_d_spt) + (one - e_t) * P_0_spt * (exp(lambda_spt * (V_spt - V_0_spt)) - one) - e_t * E_es_lvf * (V_lv - V_spt) - (1 - e_t) * P_0_lvf * (exp(lambda_lvf * (V_lv - V_spt)) - 1) + e_t * E_es_rvf * (V_rv + V_spt) + (1 - e_t) * P_0_rvf * (exp(lambda_rvf * (V_rv + V_spt)) - 1)
Component lvf_calculator
  values: E_es_lvf = 2.8798 kPa per mL, V_d_lvf = 0 mL, P_0_lvf = 0.1203 kPa, V_0_lvf = 0 mL, lambda_lvf = 0.033 per mL
  P_es_lvf = E_es_lvf * (V_lvf - V_d_lvf)
  P_ed_lvf = P_0_lvf * (exp(lambda_lvf * (V_lvf - V_0_lvf)) - 1)
Component aorta
  values: E_es_ao = 0.6913 kPa per mL, V_d_ao = 0 mL, V_ao = 133.338 mL
  P_ao = E_es_ao * (V_ao - V_d_ao)
  d(V_ao)/dtime = {-Q_sys if Q_av < 0; otherwise Q_av - Q_sys}
Component pulmonary_artery
  values: V_d_pa = 0 mL, E_es_pa = 0.369 kPa per mL, V_pa = 43.0123 mL
  P_pa = E_es_pa * (V_pa - V_d_pa) + P_th
  d(V_pa)/dtime = {-Q_pul if Q_pv < 0; otherwise Q_pv - Q_pul}
Component pericardium
  values: V_0_pcd = 200 mL, P_0_pcd = 0.5003 kPa, lambda_pcd = 0.03 per mL
  V_pcd = V_lv + V_rv
  P_pcd = P_0_pcd * (exp(lambda_pcd * (V_pcd - V_0_pcd)) - 1)
  P_peri = P_pcd + P_th
Component driver_function
  values: B = 80 per second2, A = 1, C = 0.375 second, period = 0.75 second
  tau = {time if time <= period; time - period if time <= period * 2; time - period * 2 if time <= period * 3; time - period * 3 if time <= period * 4; time - period * 4 if time <= period * 5; time - period * 5 if time <= period * 6; time - period * 6 if time <= period * 7; time - period * 7 if time <= period * 8; time - period * 8 if time <= period * 9; time - period * 9 if time <= period * 10; time - period * 10 if time <= period * 11; time - period * 11 if time <= period * 12; time - period * 12 if time <= period * 13}
  e_t = A * exp((-B) * (tau - C)^2)
Component pulmonary_vein
  values: E_es_pu = 0.0073 kPa per mL, V_pu = 808.458 mL, V_d_pu = 0 mL
  P_pu = E_es_pu * (V_pu - V_d_pu) + P_th
  d(V_pu)/dtime = {Q_pul if Q_mt < 0; otherwise Q_pul - Q_mt}
Component rvf_calculator
  values: E_es_rvf = 0.585 kPa per mL, P_0_rvf = 0.2157 kPa, lambda_rvf = 0.023 per mL, V_d_rvf = 0 mL, V_0_rvf = 0 mL
  P_es_rvf = E_es_rvf * (V_rvf - V_d_rvf)
  P_ed_rvf = P_0_rvf * (exp(lambda_rvf * (V_rvf - V_0_rvf)) - 1)
Component vena_cava
  values: V_d_vc = 0 mL, V_vc = 329.78 mL, E_es_vc = 0.0059 kPa per mL
  P_vc = E_es_vc * (V_vc - V_d_vc)
  d(V_vc)/dtime = {Q_sys if Q_tc < 0; otherwise Q_sys - Q_tc}
Component heart_parameters
  values: L_tc = 8.0093e-05 kPa second2 per mL, R_mt = 0.0158 kPa second per mL, P_th = -4 kPa, R_pul = 0.1552 kPa second per mL, R_pv = 0.0055 kPa second per mL, V_tot = 5.5 mL, L_mt = 7.6968e-05 kPa second2 per mL, R_tc = 0.0237 kPa second per mL, L_pv = 0.00014868 kPa second2 per mL, L_av = 0.00012189 kPa second2 per mL, R_av = 0.018 kPa second per mL, R_sys = 1.0889 kPa second per mL
Component left_ventricle
  values: V_lv = 94.6812 mL
  V_lvf = V_lv - V_spt
  P_lvf = e_t * P_es_lvf + (1 - e_t) * P_ed_lvf
  P_lv = P_lvf + P_peri
  d(V_lv)/dtime = {0 if Q_mt < 0 and Q_av < 0; -Q_av if Q_mt < 0; Q_mt if Q_av < 0; otherwise Q_mt - Q_av}
Component flow
  values: Q_mt = 245.581 mL per second, Q_pv = 0 mL per second, Q_av = 0 mL per second, Q_tc = 190.066 mL per second
  Q_sys = (P_ao - P_vc) / R_sys
  Q_pul = (P_pa - P_pu) / R_pul
  d(Q_mt)/dtime = {0 if P_pu - P_lv < 0 and Q_mt < 0; otherwise (P_pu - P_lv - Q_mt * R_mt) / L_mt}
  d(Q_av)/dtime = {0 if P_lv - P_ao < 0 and Q_av < 0; otherwise (P_lv - P_ao - Q_av * R_av) / L_av}
  d(Q_tc)/dtime = {0 if P_vc - P_rv < 0 and Q_tc < 0; otherwise (P_vc - P_rv - Q_tc * R_tc) / L_tc}
  d(Q_pv)/dtime = {0 if P_rv - P_pa < 0 and Q_pv < 0; otherwise (P_rv - P_pa - Q_pv * R_pv) / L_pv}